Possible Homo sapiens genes, matched automatically to the figure's text: GPR162, SH3BP5, KCNK1, GBA1LP, CAVIN2, TF, IK, DYRK3, CYP2B6, SORD

Caption: A) Sorbicillinol biosynthetic pathway. B–D) Representative sorbicillinoid metabolites arising from the key intermediate sorbicillinol 2 a. E) Comparison of the T. reesei QMa6 and P. chrysogenum sorbicillinoid BGC. F) Proposed roles of SorD. New C−C bonds formed by Diels–Alder (DA)‐ or Michael‐addition‐like reactions are shown in blue. The a/b nomenclature denotes 2′/3′ E‐alkene or 2′/3′alkane functionality, respectively. a/b* and a/b** indicate tautomeric forms.
Paper: Diels–Alder Reactions During the Biosynthesis of Sorbicillinoids. Lukas Kahlert, et al. Angew Chem Int Ed Engl. 2020 Mar 27;59(14):5816-5822. PMC7154774, SF1
Pathway figure: A) Sorbicillinol biosynthetic pathway
